fadE, acyl coenzyme A dehydrogenase (Escherichia coli K-12)

Lipid-related gene in the LIPID MAPS Proteome Database (LMP007673). Gene ID 949007. UniProt Q47146.

Synonyms: ECK0222; JW5020; fadF; yafH
Summary: FadR regulon. [More information is available at EcoGene: EG13145]. The previously uncharacterized yafH open reading frame has been shown to encode the FadE acyl-CoA dehydrogenase enzyme . [More information is available at EcoCyc: G6105].
Catalytic Activity: An acyl-CoA + FAD = a dehydrogenated acyl-CoA + FADH(2).
Function: Catalyzes the dehydrogenation of acyl-CoA. {ECO:0000269 PubMed:12057976}.
Induction: Negatively regulated by FadR.
Pathway: Lipid metabolism; fatty acid beta-oxidation.
Similarity: Belongs to the acyl-CoA dehydrogenase family. {ECO:0000305}.
KEGG pathways: beta-Oxidation; Fatty acid degradation; Fatty acid metabolism; Metabolic pathways
BioCyc pathways: fatty acid beta-oxidation I
GO function: acyl-CoA dehydrogenase activity (IMP); flavin adenine dinucleotide binding (IEA)
GO process: fatty acid beta-oxidation using acyl-CoA dehydrogenase (IMP)
Domains: Acyl-CoA dehydrogenase/oxidase C-terminal; Acyl-CoA dehydrogenase/oxidase, N-terminal; Acyl-CoA dehydrogenase/oxidase, N-terminal and middle domain; Acyl-CoA oxidase/dehydrogenase, central domain; DUF1974